TRAFs in IL-17 signaling pathway
TRAF Regulation of IL-17 Cytokine Signaling. Shadi Swaidani, et al. Front Immunol. 2019;10:1293. PMC6610456, F1

TRAFs in IL-17 signaling pathway. Biological responsiveness to IL-17 is mediated by single pass transmembrane IL-17 receptors (IL-17RA, IL-17RC). ACT1 U-box E3 ubiquitin ligase function in conjunction with the ubiquitin conjugating enzyme Ubc13 and Ubc-like protein Uev1A mediates K63-linked polyubiquitination of TRAF6. TRAF6 mediated deubiquitination by USP25 and A20 mediate the negative feedback regulation of IL-17 induced NFκB and MAPK. In addition to its role as the adaptor molecule for IL-17 receptors, Act1 also functions as an RNA-binding protein that mediates receptor-induced stabilization of select mRNAs by directing the formation of distinct RNA-protein complexes. Act1-TRAF2-TRAF5 complex modulation of mRNA stability is dependent on IkB kinase (IKKi) and TBK1-mediated phosphorylation of Act1 at the serine residue 311 (Ser311). Formation of Act1/TRAF2/TRAF5/ASF (arginine serine rich splicing factor) also known as SRSF1 or SF2 prevents ASF from binding to the 3′ UTR of CXCL1 mRNA and subsequent degradation. TRAF2 also recruits IL-17-induced RNA binding protein Arid5a to stabilize mRNA by counteracting mRNA degradation mediated by the endoribonuclease Regnase-1. TRAF3 can bind directly to the IL-17R to impede the formation of the IL-17R-Act1-TRAF6 complex. TRAF4 tethers IL-17RA and EGFR to enable IL-17A-induced EGFR transactivation and downstream activation of ERK5. In addition, TRAF4 competes with TRAF6 for the two TRAF binding site (TB) on Act1. Illustration by Shadi Swaidani MD, Ph.D. and Brandon Stelter, BFA, Reprinted with the permission of the Cleveland Clinic Center for Medical Art & Photography © 2019. All Rights Reserved.

Possible Homo sapiens genes, matched automatically to the figure's text: EGFR, IL17RC, TRAF3, TRAF4, TRAF2, TRAF5, TAB3, TRAF6, ARID5A, USP25, EBP, TTBK1
